fucoidan degradation locus of Neorhodopirellula lusitana (PUL0778)

Experimentally studied polysaccharide utilization locus (dbCAN-PUL).
Substrate: fucoidan
Direction: degradation
Organism: Neorhodopirellula lusitana
Genome: NZ_CAWLDM010000001.1, 1354823-1382854
Loci: 
Evidence: RNA-seq, differential gene expression, HPAEC-PAD, SDS-PAGE, para-hydroxybenzoic acid (PAHBAH) assay, reducing-sugar assay, Carbohydrate Polyacrylamide Gel Electrophoresis (C-PAGE), enzyme activity assay 
PMID: 39738071
CAZyme families: GH172,GH29,GH3,GH95

Genes in order:

ACI5KW_RS05145, 1-1716 (-): PTS sugar transporter subunit IIA
ACI5KW_RS05150, 2106-3158 (+): signal transduction protein, SBP_bac_10
ACI5KW_RS05155, 3401-4411 (+): phosphatidylinositol-specific phospholipase C1-like protein
ACI5KW_RS05160, 4895-7288 (+): CAZyme, GH3
ACI5KW_RS05165, 7362-10172 (+): CAZyme, GH95
ACI5KW_RS05170, 10265-11686 (+): CAZyme, GH29
ACI5KW_RS05175, 11688-11915 (+): hypothetical protein
ACI5KW_RS05180, 11974-13629 (-): CAZyme, GH172
ACI5KW_RS05185, 13632-15188 (-): sulfatase-like hydrolase/transferase
ACI5KW_RS05190, 15185-16735 (-): sulfatase-like hydrolase/transferase
ACI5KW_RS05200, 17232-18368 (-): transcription factor, HTH_AraC,HTH_AraC,DBD-SUPERFAMILY + 0036286,DBD-SUPERFAMILY + 0035607
ACI5KW_RS05205, 18786-19397 (+): penicillin-insensitive murein endopeptidase
ACI5KW_RS05210, 19431-20540 (+): DUF1611 domain-containing protein
ACI5KW_RS05215, 20540-21610 (+): dipeptide epimerase
ACI5KW_RS05220, 21607-22458 (+): gamma-glutamyl-gamma-aminobutyrate hydrolase family protein
ACI5KW_RS05225, 22534-24288 (+): transporter, TC 2.A.35.2.2
ACI5KW_RS05230 (ggt), 24302-26236 (+): gamma-glutamyltransferase
ACI5KW_RS05235, 26572-28032 (+): transcription factor, HTH_8,DBD-SUPERFAMILY + 0037176